Protoporphyrin-IX biosynthesis in Wolbachia sp. subsp. Drosophila simulans (strain wRi)

Class: Porphyrin-containing compound metabolism

Sub-pathway: coproporphyrinogen-III from 5-aminolevulinate
Step 2 of 4: Porphobilinogen deaminase, gene hemC (WRi_003560), UniProt C0R2M3, EC 2.5.1.61
  4 porphobilinogen + H2O = hydroxymethylbilane + 4 NH4(+) [RHEA:13185]
  Cofactors: dipyrromethane
  Function: Tetrapolymerization of the monopyrrole PBG into the hydroxymethylbilane pre-uroporphyrinogen in several discrete steps.
  Evidence for the pathway: by sequence model
Step 4 of 4: Uroporphyrinogen decarboxylase, gene hemE (WRi_009840), UniProt C0R449, EC 4.1.1.37
  uroporphyrinogen III + 4 H(+) = coproporphyrinogen III + 4 CO2 [RHEA:19865]
  Location: Cytoplasm
  Evidence for the pathway: by sequence model
